Ubiquinone and other terpenoid-quinone biosynthesis in Rothia mucilaginosa ATCC 25296
Subsystem of iRM23NL: Genome-scale metabolic model of Rothia mucilaginosa DSM20746 (BioModels MODEL2310240001), a genome-scale metabolic model of Rothia mucilaginosa ATCC 25296. It holds 4 reactions and 3 genes.

1. Isochorismate synthase (ICHORS), EC 5.4.4.2
   Chorismate <-> Isochorismate  (cytosol)
   Genes: ROTMU0001_RS03655

2. Tyrosine transaminase (TYRTA), EC 2.6.1.1, 2.6.1.5, 2.6.1.57, 2.6.1.9
   2-Oxoglutarate + L-Tyrosine <-> 3-(4-Hydroxyphenyl)pyruvate + L-Glutamate  (cytosol)
   Genes: ROTMU0001_RS04385

3. O-succinylbenzoate-CoA synthase (SUCBZS), EC 4.2.1.113
   2-Succinyl-6-hydroxy-2,4-cyclohexadiene-1-carboxylate -> H2O + O-Succinylbenzoate  (cytosol)
   Genes: ROTMU0001_RS04170

4. O-succinylbenzoate-CoA ligase (SUCBZL), EC 6.2.1.26
   ATP + CoA + O-Succinylbenzoate -> AMP + Diphosphate + O-Succinylbenzoyl-CoA  (cytosol)

Genes: ROTMU0001_RS03655, ROTMU0001_RS04385, ROTMU0001_RS04170